Deanol
Homo sapiens, Comparative Toxicogenomics Database, MeSH D003642

Interactions in context:
- Deanol inhibits the reaction [Metribolone results in increased activity of AR protein] (PMID 18324785)
